Pax5: innate immunity interactions
Curated in InnateDB. Organism: Mus musculus.

Pax5 physically associates with Cd19 promoter (physical association; Cd19 DNA). chromatin immunoprecipitation assay, splenocyte, spleen, PMID 17513763
Pax5 physically associates with Cr2 promoter (physical association; Cr2 DNA). chromatin immunoprecipitation assay, b cell, spleen, PMID 17140663; chromatin immunoprecipitation assay, splenocyte, spleen, PMID 17513763
Pax5 physically associates with Fcer2a promoter (physical association; Fcer2a DNA). chromatin immunoprecipitation assay, b cell, spleen, PMID 17140663; chromatin immunoprecipitation assay, splenocyte, spleen, PMID 17513763